MNXR159033: Beta-ketoacyl CoA thiolase (14:1 3-oxo-(7Z))

Reaction: 3-oxo-(7Z)-tetradecenoyl-CoA (MNXM1091916) + CoA (MNXM727276) = (5Z)-dodecenoyl-CoA (MNXM1092820) + acetyl-CoA (MNXM1104266)
Not balanced or not checked.

The same reaction in each source database:
- BiGG KAT141_3OXO7Z_m (Beta-ketoacyl CoA thiolase (14:1 3-oxo-(7Z))): Acetyl-CoA + (5Z)-dodecenoyl-CoA = Coenzyme A + 3-oxo-(7Z)-tetradecenoyl-CoA
